Reaction: Quinine <-> Quinine (SABIO-RK)

Homo sapiens: enzyme, SLC22A2 (O15244). Source: Cloning and characterization of two human polyspecific organic cation transporters (PMID 9260930).
  Quinine => Quinine; tissue kidney
Rattus norvegicus: enzyme, Slc22a1 (Q63089). Source: Electrogenic properties and substrate specificity of the polyspecific rat cation transporter rOCT1 (PMID 8955087).
  Quinine => Quinine